Curated chemical-gene interactions, Comparative Toxicogenomics Database
Organism: Rattus norvegicus

The compound results in decreased activity of protein:
- Ache (PMID 22247004)
- Bche (PMID 26705700)

The compound results in increased phosphorylation of protein:
- Ache (PMID 22247004)

Interactions in context:
- pralidoxime affects the reaction [the compound results in decreased activity of BCHE protein] (PMID 26705700)

Compound: ethyl 4-nitrophenyl methylphosphonate (MeSH C042896)
